Reaction: (5R)-5-hydroxy-L-lysyl-[collagen] + UDP-alpha-D-galactose = (5R)-5-O-(beta-D-galactosyl)-5-hydroxy-L-lysyl-[collagen] + UDP
Not balanced or not checked.

The same reaction in each source database:
- Rhea: (5R)-5-hydroxy-L-lysyl-[collagen] + UDP-alpha-D-galactose = (5R)-5-O-(beta-D-galactosyl)-5-hydroxy-L-lysyl-[collagen] + UDP + H(+)

Names: procollagen galactosyltransferase
EC numbers: 2.4.1.50 (procollagen galactosyltransferase)
Source identifiers: Rhea 12637
MetaNetX MNXR165542
